Biosynthesis of epothilone B in Sorangium cellulosum

Organism: Sorangium cellulosum (NCBI taxon 56)
Biosynthetic class: NRPS, Type I; PKS
Locus: AF210843.1
Annotation: completeness unknown, quality questionable.

Compounds
epothilone B: C27H41NO6S, 507.2655 Da; SMILES C[C@H]1CCC[C@@]2(C)O[C@H]2C[C@H](OC(=O)C[C@H](O)C(C)(C)C(=O)[C@H](C)[C@H]1O)C(\C)=C\C1=CSC(C)=N1; bioactivity: cytotoxic; database ids npatlas:NPA06085

Genes, in cluster order
AAF26904.1 (607 aa, + strand): unknown
AAF26905.1 (423 aa, - strand): unknown. predicted role: biosynthetic, additional
AAF26906.1 (713 aa, + strand): unknown. predicted role: transport
AAF26907.1 (126 aa, - strand): unknown
AAF26908.1 (149 aa, + strand): unknown
epoA (AAF26919.1; 1421 aa, + strand): polyketide synthase. predicted role: biosynthetic; domain order PKS_KS(Hybrid-KS) - PKS_AT - PKS_ER - PKS_PP
epoP (AAF26925.1; 1410 aa, + strand): nonribosomal peptide synthetase. predicted role: biosynthetic; domain order Heterocyclization - AMP-binding - PCP
epoB (AAF26920.1; 1832 aa, + strand): polyketide synthase. predicted role: biosynthetic; domain order PKS_KS(Hybrid-KS) - PKS_AT - PKS_DH - PKS_KR - PKS_PP
epoC (AAF26921.1; 7257 aa, + strand): polyketide synthase. predicted role: biosynthetic; domain order PKS_KS(Hybrid-KS) - PKS_AT - PKS_KR - PKS_PP - PKS_KS(Hybrid-KS) - PKS_AT - PKS_KR - ACP - PKS_KS(Hybrid-KS) - PKS_AT - PKS_DH - PKS_ER - PKS_KR - PKS_PP - PKS_KS(Modular-KS) - PKS_AT - PKS_DH - PKS_ER - PKS_KR - PKS_PP
epoD (AAF26922.1; 3798 aa, + strand): polyketide synthase. predicted role: biosynthetic; domain order PKS_KS(Hybrid-KS) - PKS_AT - PKS_KR - ACP - PKS_KS(Hybrid-KS) - PKS_AT - PKS_DH - cMT - PKS_KR - PKS_PP
epoE (AAF26923.1; 2439 aa, + strand): polyketide synthase. predicted role: biosynthetic; domain order PKS_KS(Hybrid-KS) - PKS_AT - PKS_DH - PKS_ER - PKS_KR - PKS_PP - Thioesterase
epoF (AAF26924.1; 419 aa, + strand): cytochrome P450. predicted role: biosynthetic, additional; domains p450
AAF26909.1 (184 aa, + strand): unknown
AAF26910.1 (145 aa, - strand): unknown
AAF26912.1 (146 aa, - strand): unknown
AAF26911.1 (185 aa, + strand): unknown
AAF26914.1 (288 aa, - strand): unknown
AAF26913.1 (234 aa, + strand): unknown
AAF26915.1 (155 aa, - strand): unknown
AAF26916.1 (156 aa, + strand): unknown
AAF26917.1 (305 aa, + strand): putative transport protein
AAF26918.1 (135 aa, + strand): unknown

References: PMID 10662695